Relations of Homo sapiens SGSM1 in Comparative Toxicogenomics Database, through Pathway Commons
Pathway Commons computed the links between genes from records about chemicals. Many just mean that two genes share a chemical or a treatment in the cited papers.

SGSM1 is affected by 17beta-estradiol [PMID 31614463]; 5-aza-2'-deoxycytidine [PMID 23300844]; CGP 52608 [PMID 28238834]; N(alpha)-methyl-L-tryptophan [PMID 31054353]; cisplatin [PMID 23300844]; nickel atom [PMID 24768652, 25583101]; potassium dichromate [PMID 23718831]; sodium arsenite [PMID 34032870]; sunitinib [PMID 31533062]; valproic acid [PMID 29154799].
SGSM1 is in a complex with RORA.